# Insulin receptor substrate 2 with Phosphorylation (Insulin receptor substrate 2, IRS2, UniProt F1MJE0)

Organism: not recorded

## Reactions it takes part in
Insulin receptor substrate 2 => Insulin receptor substrate 2 with Phosphorylation; catalysed by Insulin receptor
Phosphatidylinositol 4,5-bisphosphate 3-kinase + Insulin receptor substrate 1 with Phosphorylation + Insulin receptor substrate 2 with Phosphorylation => Phosphatidylinositol 4,5-bisphosphate 3-kinase complex